Reaction: H+ + NADPH + 6-tert-Butyl-2,3-epoxy-5-cyclohexene-1,4-dione <-> NADP+ + 6-tert-Butyl-2,3-epoxy-4-hydroxy-5-cyclohexene-1-one (SABIO-RK)

Rattus norvegicus: 3(or 17)beta-hydroxysteroid dehydrogenase (EC 1.1.1.51), Akr1c12 (Q2MHD9). Source: Molecular cloning of a novel type of rat cytoplasmic 17beta-hydroxysteroid dehydrogenase distinct from the type 5 isozyme (PMID 16788056).
  NADPH + 6-tert-Butyl-2,3-epoxy-5-cyclohexene-1,4-dione + H+ => NADP+ + 6-tert-Butyl-2,3-epoxy-4-hydroxy-5-cyclohexene-1-one; tissue liver; rate law Michaelis-Menten; recombinant; pH 6, 25 °C; concentration(NADPH) 0.0001 M, concentration(6-tert-Butyl-2,3-epoxy-5-cyclohexene-1,4-dione) 0 to 0.001 M, Vmax 3.333e-05 katal g^-1, Km(6-tert-Butyl-2,3-epoxy-5-cyclohexene-1,4-dione) 0.0003 M
Rattus norvegicus: estradiol 17beta-dehydrogenase (EC 1.1.1.62), Akr1c1 (Q3MHS3). Source: Molecular cloning of a novel type of rat cytoplasmic 17beta-hydroxysteroid dehydrogenase distinct from the type 5 isozyme (PMID 16788056).
  6-tert-Butyl-2,3-epoxy-5-cyclohexene-1,4-dione + NADPH + H+ => NADP+ + 6-tert-Butyl-2,3-epoxy-4-hydroxy-5-cyclohexene-1-one; tissue liver; rate law Michaelis-Menten; recombinant; pH 7.4, 25 °C; Km(6-tert-Butyl-2,3-epoxy-5-cyclohexene-1,4-dione) 1.6e-05 M, concentration(NADPH) 0.0001 M, kcat/Km(6-tert-Butyl-2,3-epoxy-5-cyclohexene-1,4-dione) 9667 M^-1 s^-1, kcat 0.1533 s^-1
  NADPH + H+ + 6-tert-Butyl-2,3-epoxy-5-cyclohexene-1,4-dione => NADP+ + 6-tert-Butyl-2,3-epoxy-4-hydroxy-5-cyclohexene-1-one; tissue liver; inhibited by Quercetin; concentration(6-tert-Butyl-2,3-epoxy-5-cyclohexene-1,4-dione) 0.001 M, concentration(NADPH) 0.0001 M, IC50(Quercetin) 1e-06 M
  6-tert-Butyl-2,3-epoxy-5-cyclohexene-1,4-dione + NADPH + H+ => NADP+ + 6-tert-Butyl-2,3-epoxy-4-hydroxy-5-cyclohexene-1-one; tissue liver; inhibited by Genistein; concentration(NADPH) 0.0001 M, concentration(6-tert-Butyl-2,3-epoxy-5-cyclohexene-1,4-dione) 0.001 M, IC50(Genistein) 5.4e-06 M
  NADPH + H+ + 6-tert-Butyl-2,3-epoxy-5-cyclohexene-1,4-dione => 6-tert-Butyl-2,3-epoxy-4-hydroxy-5-cyclohexene-1-one + NADP+; tissue liver; inhibited by Dicumarol; IC50(Dicumarol) 6.4e-06 M, concentration(NADPH) 0.0001 M, concentration(6-tert-Butyl-2,3-epoxy-5-cyclohexene-1,4-dione) 0.001 M
  NADPH + 6-tert-Butyl-2,3-epoxy-5-cyclohexene-1,4-dione + H+ => NADP+ + 6-tert-Butyl-2,3-epoxy-4-hydroxy-5-cyclohexene-1-one; tissue liver; inhibited by Diethylstilbestrol; concentration(6-tert-Butyl-2,3-epoxy-5-cyclohexene-1,4-dione) 0.001 M, concentration(NADPH) 0.0001 M, IC50(Diethylstilbestrol) 7.5e-06 M
  6-tert-Butyl-2,3-epoxy-5-cyclohexene-1,4-dione + NADPH + H+ => NADP+ + 6-tert-Butyl-2,3-epoxy-4-hydroxy-5-cyclohexene-1-one; tissue liver; inhibited by Hexestrol; concentration(6-tert-Butyl-2,3-epoxy-5-cyclohexene-1,4-dione) 0.001 M, concentration(NADPH) 0.0001 M, IC50(Hexestrol) 3e-05 M
  H+ + NADPH + 6-tert-Butyl-2,3-epoxy-5-cyclohexene-1,4-dione => NADP+ + 6-tert-Butyl-2,3-epoxy-4-hydroxy-5-cyclohexene-1-one; tissue liver; inhibited by Zearalenone; IC50(Zearalenone) 3.6e-05 M, concentration(NADPH) 0.0001 M, concentration(6-tert-Butyl-2,3-epoxy-5-cyclohexene-1,4-dione) 0.001 M